Organism: Homo sapiens
Source: HGNC, mainclass

Members (21):
- H2BC1, H2BC11, H2BC12, H2BC12L, H2BC13, H2BC14, H2BC15, H2BC17, H2BC18, H2BC19P, H2BC20P, H2BC21, H2BC26, H2BC3, H2BC5, H2BC7, H2BC9, H2BK1, H2BN1, H2BW1, H2BW2

Category: H2B histones